Curated chemical-gene interactions, Comparative Toxicogenomics Database
Organism: Thunnus maccoyii

Interactions in context:
- GPX1 protein binds to and affects the metabolism of the compound (PMID 16540359)

Compound: cumene hydroperoxide (MeSH C007164)
